Possible Homo sapiens genes, matched automatically to the figure's text: IL1B, IL1RAP, MYD88, IRAK4, PTPN11, PIK3R1, PIK3R2, PLCG1, PELI2, PELI1, TRAF6, PRKCZ, ECSIT, TAB3, MAP3K1, AKT1, TAB2, MAP3K2, UBE2V1, MAP2K2, MAP3K14, MAP2K7, MAP2K4, MAP2K6, MAP2K3, CHUK, IKBKB, NFKBIB, REL, NFKB1, HSPB2, JUN, ATF2

Caption: Skeletal muscle gene expression in Hereford and Holstein-Friesian vs Limousin visualized on IL-1 signaling. In the IL-1 signaling pathway from WikiPathways (WP3271) the changes in gene expression between Hereford and Holstein-Friesian with Limousin in skeletal muscle are visualized. The logFC (Hereford and Holstein-Friesian vs Limousin) is indicated with a color gradient (blue to red over white), i.e., blue represents a negative value (= lower expressed in Hereford and Holstein-Friesian) and red a positive value (= higher expressed in Hereford and Holstein-Friesian). The p-value is colored based on a rule, i.e., p-value < = 0.05 (= significant) is shown in green and p-value > 0.05 in white.
Paper: Identification of Biological Pathways Contributing to Marbling in Skeletal Muscle to Improve Beef Cattle Breeding. Zahra Roudbari, et al. Front Genet. 2019;10:1370. PMC7019052, F4
Pathway figure: Skeletal muscle gene expression in Hereford and Holstein-Friesian vs Limousin visualized on IL-1 signaling
